OR5D16 (olfactory receptor, family 5, subfamily D, member 16)
Signalling relations curated in SPIKE. Organism: Homo sapiens.

- Member of: Olfactory receptors-F5 (family)